DNA ligase 3 (gene LIG3, UniProt P49916, HMDBP00607, locus 17q11.2-q12); also called DNA ligase III, Polydeoxyribonucleotide synthase [ATP] 3

Organism: Homo sapiens
EC: 6.5.1.1
Location: Nucleus
General function: Involved in DNA ligase (ATP) activity
Specific function: Interacts with DNA-repair protein XRCC1 and can correct defective DNA strand-break repair and sister chromatid exchange following treatment with ionizing radiation and alkylating agents.
Domains: DNA_ligase_A_C (PF04679), DNA_ligase_A_M (PF01068), DNA_ligase_A_N (PF04675), zf-PARP (PF00645)

Reactions:
Adenosine triphosphate + (deoxyribonucleotide)(n) + (deoxyribonucleotide)(m) = Adenosine monophosphate + Pyrophosphate + (deoxyribonucleotide)(n + m) (experimental data)

Associated metabolites:
Adenosine monophosphate; Pyrophosphate; Adenosine triphosphate; Phosphate; Bleomycin (PMID 17202402)

Pathways:
Base excision repair (map03410)

Gene Ontology:
Biological process: spermatogenesis; base-excision repair; cell division; DNA ligation involved in DNA repair; lagging strand elongation; nucleotide-excision repair; reciprocal meiotic recombination
Cellular component: nucleoplasm; chromosome
Component: cell part; intracellular
Function: ion binding; cation binding; metal ion binding; binding; catalytic activity; transition metal ion binding; zinc ion binding; nucleoside binding; purine nucleoside binding; adenyl nucleotide binding; adenyl ribonucleotide binding; atp binding; ligase activity; nucleic acid binding; dna binding; dna ligase (atp) activity; ligase activity, forming phosphoric ester bonds; dna ligase activity
Molecular function: metal ion binding; ATP binding; zinc ion binding; DNA binding; DNA ligase (ATP) activity
Process: metabolic process; macromolecule metabolic process; cellular macromolecule metabolic process; dna metabolic process; dna replication; dna ligation; dna ligation involved in dna repair; dna recombination; dna repair

References:
PMID 15489334, PMID 19608861, PMID 18669648, PMID 19690332, PMID 17081983, PMID 18187866, PMID 16964243, PMID 16625196, PMID 16959974, PMID 7760816, PMID 7565692, PMID 11281714, PMID 15288782